MNXR112953: hesperetin 7-(6-O-alpha-L-rhamnopyranosyl-beta-D-glucopyranoside) 6-O-alpha-rhamnopyranosyl-beta-glucohydrolase

Reaction: (2S)-hesperetin + rutinose = (2S)-hesperidin + H2O
Mass and charge balanced.
EC numbers: 3.2.1.168 (hesperidin 6-O-alpha-L-rhamnosyl-beta-D-glucosidase)

The same reaction in each source database:
- KEGG R09534 (hesperetin 7-(6-O-alpha-L-rhamnopyranosyl-beta-D-glucopyranoside) 6-O-alpha-rhamnopyranosyl-beta-glucohydrolase): Hesperidin + H2O <=> Hesperetin + Rutinose
- MetaCyc RXN-11759: hesperidin + H2O => H+ + (2S)-hesperetin + rutinose
- Rhea 28134: (2S)-hesperidin + H2O = rutinose + (2S)-hesperetin
- ModelSEED rxn16376 (hesperetin 7-(6-O-alpha-L-rhamnopyranosyl-beta-D-glucopyranoside) 6-O-alpha-rhamnopyranosyl-beta-glucohydrolase; R09534; hesperidin 6-O-alpha-L-rhamnosyl-beta-D-glucosidase): H2O + Ciratin = Hesperetin + Rutinose
